Reaction: H2O + Diisopropyl fluorophosphate <-> F- + Diisopropyl phosphate (SABIO-RK)

Brevundimonas diminuta: aryldialkylphosphatase (EC 3.1.8.1), opd (P0A434). Source: Augmented hydrolysis of diisopropyl fluorophosphate in engineered mutants of phosphotriesterase (PMID 9325279).
  - Diisopropyl fluorophosphate + H2O => F- + Diisopropyl phosphate; cofactor Co2+; rate law Michaelis-Menten; recombinant; pH 9, 25 °C; Km(Diisopropyl fluorophosphate) 0.00057 M, Vmax 290 s^-1
  - Diisopropyl fluorophosphate + H2O => Diisopropyl phosphate + F-; cofactor Co2+
  - Diisopropyl fluorophosphate + H2O => F- + Diisopropyl phosphate; cofactor Co2+
  - H2O + Diisopropyl fluorophosphate => Diisopropyl phosphate + F-; cofactor Co2+
  - H2O + Diisopropyl fluorophosphate => F- + Diisopropyl phosphate; cofactor Co2+
Loligo vulgaris: diisopropyl-fluorophosphatase (EC 3.1.8.2), Q7SIG4. Source: Insights into the reaction mechanism of the diisopropyl fluorophosphatase from Loligo vulgaris by means of kinetic studies, chemical modification and site-directed mutagenesis (PMID 11295437).
  - H2O + Diisopropyl fluorophosphate => F- + Diisopropyl phosphate; cofactor Ca2+; rate law Michaelis-Menten; recombinant; pH 7.5, 25 °C; kcat 130 ± 12.8 s^-1, concentration(unknown compound) 1.14e-09 M, kcat/Km(Diisopropyl fluorophosphate) 2.41e+05 M^-1 s^-1, Km(Diisopropyl fluorophosphate) 0.00054 ± 9e-05 M, concentration(Diisopropyl fluorophosphate) 0.0001 to 0.005 M
  - H2O + Diisopropyl fluorophosphate => Diisopropyl phosphate + F-; cofactor Ca2+; rate law Michaelis-Menten; recombinant; pH 7.5, 25 °C; kcat/Km(Diisopropyl fluorophosphate) 4.06e+05 M^-1 s^-1, Km(Diisopropyl fluorophosphate) 0.00042 ± 3e-05 M, concentration(Diisopropyl fluorophosphate) 0.0001 to 0.005 M, concentration(unknown compound) 1.14e-09 M, kcat 170.5 ± 5.1 s^-1
  - Diisopropyl fluorophosphate + H2O => F- + Diisopropyl phosphate; cofactor Ca2+; rate law Michaelis-Menten; recombinant; pH 7.5, 25 °C; concentration(Diisopropyl fluorophosphate) 0.0001 to 0.005 M, kcat 307 ± 10.2 s^-1, Km(Diisopropyl fluorophosphate) 0.00034 ± 3e-05 M, concentration(unknown compound) 1.14e-09 M, kcat/Km(Diisopropyl fluorophosphate) 9.03e+05 M^-1 s^-1
  - Diisopropyl fluorophosphate + H2O => Diisopropyl phosphate + F-; cofactor Ca2+; rate law Michaelis-Menten; recombinant; pH 7.5, 25 °C; kcat 326.2 ± 19.2 s^-1, concentration(Diisopropyl fluorophosphate) 0.0001 to 0.005 M, Km(Diisopropyl fluorophosphate) 0.00025 ± 6e-05 M, concentration(unknown compound) 1.14e-09 M, kcat/Km(Diisopropyl fluorophosphate) 1.3e+06 M^-1 s^-1
  - H2O + Diisopropyl fluorophosphate => Diisopropyl phosphate + F-; cofactor Ca2+; rate law Michaelis-Menten; recombinant; pH 7.5, 25 °C; concentration(unknown compound) 1.14e-09 M, Km(Diisopropyl fluorophosphate) 0.00017 ± 1.4e-05 M, concentration(Diisopropyl fluorophosphate) 0.0001 to 0.005 M, kcat/Km(Diisopropyl fluorophosphate) 1.26e+06 M^-1 s^-1, kcat 214.9 ± 22.3 s^-1
  - H2O + Diisopropyl fluorophosphate => F- + Diisopropyl phosphate; cofactor Ca2+; rate law Michaelis-Menten; recombinant; pH 8, 35 °C; kcat 208 s^-1, concentration(Diisopropyl fluorophosphate) 0.0001 to 0.005 M, concentration(unknown compound) 1.14e-09 M